Regulated operon: ywcJ
Species: Bacillus subtilis 168
Database: DBTBS 4.1

Genes
Genes Synonyms Direction Genome position Function COG ID
ywcJ nirC, ipa-48r + 3905333..3906103 COG2116P

Operon evidence: Genome analysis; upstream and downstream genes are on the opposite strand
Reference: Cruz Ramos H, et al. (1995), Presecan E, et al. (1997)

Promoters

Binding factor Regulation Location Absolute position Binding seq.(cis-element) Experimental evidence
SigA Promoter -41:+9 3905265..3905314 TAATTGTGAAATACTTCACAATATCGTGCTATACTATGCTCAATCATGAA Cruz Ramos H, et al. (1995): PE
Reents H, et al. (2006): PE
YdiH Negative -59:-24 3905259..3905294 AAAAATTAATTGTGAAATACTTCACAATATCGTGCT Larsson JT, et al. (2005): RG DB
Reents H, et al. (2006): RG DB SDM

Terminator

Terminator sequence Absolute position Position from stop codon Free energy [kcal/mol] Downstream of
GCAAATGCGTGACAAGGCGTTGATAGGAAATGCTGTTTTCATCCACCTTTCGATTAAAGTATTGTTTTATTTTCTCTAT
   >>>>>>>>>>>>>>>>>>>>>>>>>>>>   <<<<<<<<<<<<<<<<<<<<<<<<<<<<<
3906357..3906416
254..313
-15.4
ywcJ
